# ELK4
Organism: Homo sapiens
Identifier: P28324
Protein name: ETS domain-containing protein Elk-4

Regulation collected from pathway and interaction resources:
- MAPK3 (Mitogen-activated protein kinase 3) activates ELK4 [InnateDB, PhosphoPoint, PhosphoSite, SignaLink3, Wang, iPTMnet; PMID 9020136, 26028036, 9130707, 23331499]
- MAPK1 (Mitogen-activated protein kinase 1) activates ELK4 [KEGG, LMPID, Wang; PMID 11029469, 11786537, 9925641]
- MAPK11 (Mitogen-activated protein kinase 11) activates ELK4 [HPRD, NCI-PID, PhosphoPoint, Wang; PMID 9235954, 9130707]
- MAPK8 (Mitogen-activated protein kinase 8) activates ELK4 [InnateDB, PhosphoPoint, SPIKE, SignaLink3; PMID 9020136, 23331499]
- CDK2 (Cyclin-dependent kinase 2) activates ELK4 [PhosphoSite, REACH, SIGNOR, Sparser, iPTMnet; PMID 26028036]
- MAPK14 (Mitogen-activated protein kinase 14) activates ELK4 [KEGG, NCI-PID, PhosphoPoint, PhosphoSite, Wang, iPTMnet; PMID 9130707]
- MAPK7 (Mitogen-activated protein kinase 7) activates ELK4 [HPRD, PhosphoPoint, SPIKE; PMID 10473620]
- PCSK7 (Proprotein convertase subtilisin/kexin type 7) activates ELK4 [SIGNOR; PMID 9130707]
- Signalling regulators without a cited paper, each activates ELK4: HCK [Cui2007, Wang]; MAPK12, MAPK13 [Wang]
- AR (Androgen receptor) induces transcription of ELK4 [ExTRI, GEREDB, NTNU.Curated, TRRUST, DoRothEA confidence D; PMID 18469865]
- FOXA1 (Hepatocyte nuclear factor 3-alpha) induces transcription of ELK4 [ExTRI, NTNU.Curated; PMID 18469865]
- FOXP3 (Forkhead box protein P3) regulates transcription of ELK4 [HTRIdb; PMID 20554955]
- Phosphorylation at Thr194 by CDK2 [PhosphoSite, REACH, SIGNOR, Sparser; PMID 26028036]
- Phosphorylation at Ser381 by MAPK14 [NCI-PID, PhosphoSite; PMID 9130707]; MAPK3 [PhosphoSite]
- Phosphorylation at Ser387 by CDK2 [PhosphoSite, REACH, SIGNOR, Sparser; PMID 26028036]; MAPK14 [NCI-PID, PhosphoSite; PMID 9130707]; MAPK3 [PhosphoSite]
- Binding partners, no direction known: ID1 [Cui2007, HPRD, NetPath, SPIKE, Wang; PMID 10022839]; ID2 [CancerCellMap, Cui2007, HPRD, NetPath, SPIKE, Wang; PMID 10022839, 11134340]; ID3 [CancerCellMap, Cui2007, HPRD, NetPath, SPIKE, Wang; PMID 10022839]; SRF [BioGRID, DIP, HINT, HPRD, KEGG, Lit-BM-17, Wang; PMID 11406578, 7854423, 11846562, 9271374, 17200232]

Intercellular roles and location: intracellular, transmembrane
NetPath pathways: Epidermal growth factor receptor (EGFR); Inhibitor of differentiation (ID)
SignaLink pathways: Receptor tyrosine kinase